Automatic matches of the figure's words to Homo sapiens gene names (unchecked): JAK2, AHR, SRC, AIP, STAT3
Automatic matches of the figure's words to Mus musculus gene names (unchecked): Jak2, Ahr, Src, Aip, Stat3

Caption: The schematic diatgram of CAFs induced renal cancer progression.
Paper: Cancer Associated Fibroblasts Promote Renal Cancer Progression Through a TDO/Kyn/AhR Dependent Signaling Pathway. Li-bo Chen, et al. Front Oncol. 2021;11:628821. PMC8027476, F6
Pathway figure: Schematic diatgram of CAFs induced renal cancer progression
